Biosynthesis of Leupyrrin A1, Leupyrrin A2, Leupyrrin B1, Leupyrrin B2 and 2 more in Sorangium cellulosum

Organism: Sorangium cellulosum (NCBI taxon 56)
Biosynthetic class: NRPS, Type I (release by hydrolysis); PKS, Type I
Locus: HM639990.1. Evidence linking the locus to the compound: Knock-out studies
Annotation: completeness complete, quality questionable.

Compounds
- Leupyrrin A1: C41H58N2O10, 738.4091 Da; SMILES C/C/1=C\CC2=CC=C(N2)C3=NC(C(O3)COC(=O)[C@H](CC(=O)OC4C1OC(=O)C4(C)CO)CC(C)C)/C=C/5\C(OC\C5=C(\C)/CCCOC)CC(C)C; structure evidence: NMR [doi:10.1039/c0mb00240b]; database ids npatlas:NPA012504
- Leupyrrin A2: C41H56N2O10, 736.3935 Da; SMILES C/C/1=C\CC2=CC=C(N2)C3=NC(C(O3)COC(=O)[C@H](CC(=O)OC4C1OC(=O)C4(C)CO)CC(C)C)/C=C/5\C(OC\C5=C(\C)/C=C/COC)CC(C)C; structure evidence: NMR [doi:10.1039/c0mb00240b]; database ids npatlas:NPA004144
- Leupyrrin B1: C41H56N2O10, 736.3935 Da; SMILES C/C/1=C\CC2=CC=C(N2)C3=NC(C(O3)COC(=O)/C(=C/C(=O)OC4C1OC(=O)C4(C)CO)/CC(C)C)/C=C/5\C(OC\C5=C(\C)/CCCOC)CC(C)C; structure evidence: NMR [doi:10.1039/c0mb00240b]; database ids npatlas:NPA010269
- Leupyrrin B2: C41H54N2O10, 734.3778 Da; SMILES C/C/1=C\CC2=CC=C(N2)C3=NC(C(O3)COC(=O)/C(=C/C(=O)OC4C1OC(=O)C4(C)CO)/CC(C)C)/C=C/5\C(OC\C5=C(\C)/C=C/COC)CC(C)C; structure evidence: NMR [doi:10.1039/c0mb00240b]; database ids npatlas:NPA012747
- Leupyrrin C: C40H56N2O10, 724.3935 Da; SMILES C/C/1=C\CC2=CC=C(N2)C3=NC(C(O3)COC(=O)[C@H](CC(=O)OC4C1OC(=O)C4(C)CO)CC(C)C)/C=C/5\C(OC\C5=C(\C)/CCCO)CC(C)C; structure evidence: NMR [doi:10.1039/c0mb00240b]; database ids npatlas:NPA006074
- Leupyrrin D: C40H54N2O10, 722.3778 Da; SMILES C/C/1=C\CC2=CC=C(N2)C3=NC(C(O3)COC(=O)/C(=C/C(=O)OC4C1OC(=O)C4(C)CO)/CC(C)C)/C=C/5\C(OC\C5=C(\C)/CCCO)CC(C)C; structure evidence: NMR [doi:10.1039/c0mb00240b]; database ids npatlas:NPA008872

Assembly line
Module 1 on leuA (NRPS type1): condensation (Heterocyclization) - adenylation selecting cysteine [Structure-based inference [doi:10.1039/c0mb00240b]]
Module 2 on leuA (PKS modular): ketosynthase - acyltransferase - ketoreductase (stereochemistry A) - dehydratase - ACP
Module 3 on leuB (PKS modular): ketosynthase - acyltransferase - ketoreductase (stereochemistry A) - dehydratase - methyltransferase - ACP
Module 4 on leuB (PKS modular): ketosynthase - acyltransferase - ketoreductase (stereochemistry A) - dehydratase - ACP
Module 5 on leuD (PKS modular): ketosynthase - acyltransferase - ketoreductase (stereochemistry A) - dehydratase - methyltransferase - ACP
Module 6 on leuE (NRPS type1): condensation (LCL) - adenylation selecting proline [Structure-based inference [doi:10.1039/c0mb00240b]]

Genes, in cluster order
- ADZ24981.1: hypothetical protein
- ADZ24982.1: phospholipid/glycerol acyl transferase
- ADZ24983.1: hypothetical protein
- ADZ24984.1: protein kinase-like protein. predicted role: biosynthetic, additional; domains APH
- leu1 (ADZ24985.1): type II thioesterase. predicted role: biosynthetic, additional; domain order Thioesterase
- leu2 (ADZ24986.1): formate dehydrogenase. predicted role: biosynthetic, additional
- leu3 (ADZ24987.1): hydroxycinnamoyl-CoA shikimate/quinate hydroxycinnamoyltransferase-like protein. predicted role: biosynthetic, additional; domains Transferase
- leu4 (ADZ24988.1): WS/DGAT/MGAT acyltransferase. predicted role: biosynthetic, additional; domains Condensation
- leu5 (ADZ24989.1): proline adenylation protein. predicted role: biosynthetic, additional; domain order AMP-binding
- leu6 (ADZ24990.1): prolyl-ACP dehydrogenase. predicted role: biosynthetic, additional; domains Acyl-CoA_dh_N, Acyl-CoA_dh_M, Acyl-CoA_dh_1
- leu7 (ADZ24991.1): acyl carrier protein. predicted role: biosynthetic, additional; domains PP-binding
- leu8 (ADZ24992.1): dehydrogenase. predicted role: biosynthetic, additional; domain order PKS_KR
- leu9 (ADZ24993.1): C and PCP domain protein. predicted role: biosynthetic, additional; domain order Condensation_LCL - PKS_PP
- leu10 (ADZ24994.1): carboxylase/reductase. predicted role: biosynthetic, additional; domains ADH_zinc_N
- leuA (ADZ24995.1): non-ribosomal peptide synthase/polyketide synthase. predicted role: biosynthetic; domain order Heterocyclization - AMP-binding - PCP - PKS_KS(Hybrid-KS) - PKS_AT - PKS_DH - PKS_KR - ACP
- leuB (ADZ24996.1): polyketide synthase. predicted role: biosynthetic; domain order PKS_KS(Hybrid-KS) - PKS_AT - PKS_DH - cMT - PKS_KR - PKS_PP
- leuC (ADZ24997.1): polyketide synthase. predicted role: biosynthetic; domain order PKS_KS(Hybrid-KS) - PKS_AT - PKS_DH - PKS_KR - PKS_PP
- leuD (ADZ24998.1): polyketide synthase. predicted role: biosynthetic; domain order PKS_KS(Hybrid-KS) - PKS_AT - PKS_DH - cMT - PKS_KR - PKS_PP
- leuE (ADZ24999.1): non-ribosomal peptide synthase. predicted role: biosynthetic; domain order Condensation_LCL - AMP-binding - PCP - Thioesterase
- leu11 (ADZ25000.1): phospholipase
- leu12 (ADZ25001.1): geranyl-geranyl reductase
- leu13 (ADZ25002.1): Cytochrome P450 enzyme. predicted role: biosynthetic, additional; domains p450
- leu14 (ADZ25003.1): O-methyltransferase. predicted role: biosynthetic, additional; domain order oMT
- leu15 (ADZ25004.1): Rieske (2Fe-2S) domain-containing protein
- leu16 (ADZ25005.1): TetR family transcriptional regulator. predicted role: regulatory
- leu17 (ADZ25006.1): very-long-chain acyl-CoA synthetase. predicted role: biosynthetic, additional; domain order AMP-binding
- leu18 (ADZ25007.1): carotenoid oxygenase
- leu19 (ADZ25008.1): HpcH/HpaI aldolase
- leu20 (ADZ25009.1): HpcH/HpaI aldolase
- leu21 (ADZ25010.1): dehydratase
- leu22 (ADZ25011.1): cytochrome P450 hydroxylase. predicted role: biosynthetic, additional; domains p450
- ADZ25012.1: hypothetical protein
- ADZ25013.1: hypothetical protein
- ADZ25014.1: putative methanol dehydrogenase
- ADZ25015.1: hypothetical protein

References: PMID 22278953, doi:10.1039/c0mb00240b